Target: PLEKHG4
Organism: Homo sapiens
Identifier: Q58EX7
Protein name: Puratrophin-1

Regulation collected from pathway and interaction resources:
- AR (Androgen receptor) regulates transcription of PLEKHG4 [HTRIdb; PMID 20610535]
- Binding partners, no direction known: COIL [HPRD, SPIKE; PMID 16713569]

Intercellular roles and location: intracellular